Organism: Yersinia pestis bv. Antiqua (strain Nepal516)

Member: Cysteine desulfuration protein SufE, gene sufE (YPN_1854), UniProt Q1CIJ7
  Location: Cytoplasm
  Function: Participates in cysteine desulfuration mediated by SufS. Cysteine desulfuration mobilizes sulfur from L-cysteine to yield L-alanine and constitutes an essential step in sulfur metabolism for biosynthesis of a variety of sulfur-containing biomolecules. Functions as a sulfur acceptor for SufS, by mediating the direct transfer of the sulfur atom from the S-sulfanylcysteine of SufS, an intermediate product of cysteine desulfuration process.
  Evidence for the pathway: by sequence model
Member: Cysteine desulfurase, gene sufS (YPN_1855), UniProt Q1CIJ6, EC 2.8.1.7, 4.4.1.16
  (sulfur carrier)-H + L-cysteine = (sulfur carrier)-SH + L-alanine [RHEA:43892]
  L-selenocysteine + AH2 = hydrogenselenide + L-alanine + A + H(+) [RHEA:11632]
  Cofactors: pyridoxal 5'-phosphate
  Location: Cytoplasm
  Evidence for the pathway: by sequence model

Pathway: iron-sulfur cluster biosynthesis (cofactor biosynthesis) in Yersinia pestis bv. Antiqua (strain Nepal516).
